Relations of Homo sapiens UBE2E1-AS1 in Comparative Toxicogenomics Database, through Pathway Commons

UBE2E1-AS1 is affected by S-(1,2-dichlorovinyl)-L-cysteine [PMID 35811015]; lipopolysaccharide [PMID 35811015].